MNXR176150: 5-chloro-4-hydroxy-2-oxopentanoate decarboxylase (acylating)

Reaction: 4-chloro-3-hydroxybutyryl-CoA (MNXM10181) + CO2 (MNXM13) + Reduced-ferredoxins (MNXM681091) = Oxidized-ferredoxins (MNXM588581) + CoA (MNXM727276) + 5-chloro-4-hydroxy-2-oxopentanoate (MNXM740520)
Not balanced or not checked.
EC numbers: 4.1.1.-

The same reaction in each source database:
- ModelSEED rxn22075 (5-chloro-4-hydroxy-2-oxopentanoate decarboxylase (acylating); RXN-11718.c): CoA + 5-chloro-4-hydroxy-2-oxopentanoate + Oxidized-ferredoxins = CO2 + H+ + 4-chloro-3-hydroxybutyryl-CoA + Reduced-ferredoxins
